NHSL2 (Homo sapiens): relations recorded in Comparative Toxicogenomics Database
Pathway Commons computed the links between genes from records about chemicals. Many just mean that two genes share a chemical or a treatment in the cited papers.

NHSL2 is affected by 17beta-estradiol [PMID 31614463]; 2-palmitoylglycerol [PMID 37199045]; Aflatoxin B2 alpha [PMID 30157460]; Arsenic [PMID 25304211]; BKM120 [PMID 36139627]; S-(1,2-dichlorovinyl)-L-cysteine [PMID 35811015]; aflatoxin B1 [PMID 30157460]; benzo[a]pyrene [PMID 27901495, 30157460]; benzo[e]pyrene [PMID 30157460]; bisphenol A [PMID 27685785, 31601247, 35598803]; butanal [PMID 26079696]; cadmium atom [PMID 35301059]; doxorubicin [PMID 29803840]; fulvestrant [PMID 31601247]; lipopolysaccharide [PMID 35811015]; methapyrilene [PMID 30157460]; nickel atom [PMID 23195993]; panobinostat [PMID 26733615]; sodium arsenite [PMID 33939924]; sotorasib [PMID 36139627]; trametinib [PMID 36139627].
NHSL2 is in a complex with CAPRIN1.